Heparin biosynthesis: steps and enzymes across species

Class: [Isoform 1]: Glycan metabolism. Curated in 1 organisms.

Members:
- Bifunctional heparan sulfate N-deacetylase/N-sulfotransferase 1 (EC 3.5.1.-, 2.8.2.8), 1 protein: N-acetyl-alpha-D-glucosaminyl-[heparan sulfate](n) + H2O = alpha-D-glucosaminyl-[heparan sulfate](n) + acetate; alpha-D-glucosaminyl-[heparan sulfate](n) + 3'-phosphoadenylyl sulfate = N-sulfo-alpha-D-glucosaminyl-[heparan sulfate](n) + adenosine 3',5'-bisphosphate + 2 H(+)
